Organism: Homo sapiens

Regulation collected from pathway and interaction resources:
1. SP1 (Transcription factor Sp1) induces transcription of [this gene product] [ExTRI, TRRUST, DoRothEA confidence D; PMID 2373169, 7523372]
2. TFAP2A (Transcription factor AP-2-alpha) induces transcription of [this gene product] [ExTRI, RegNetwork, TRED, TRRUST, DoRothEA confidence A; PMID 2373169, 7523372]
3. FOXP3 (Forkhead box protein P3) regulates transcription of [this gene product] [HTRIdb; PMID 20554955]
4. HNF1A (Hepatocyte nuclear factor 1-alpha) induces transcription of [this gene product] [ExTRI, NTNU.Curated; PMID 20829431]
5. hsa-miR-1-3p targets the mRNA of [this gene product] [miRecords; PMID 15685193]
6. Binding partners, no direction known: [this gene product] [HINT, HPRD; PMID 16096275, 2363680, 28816437, 30957963, 31251613, 33316155, 34014654, 34097381, 35293728, 35460691, 36770800, 38630468, 7932736, 9309222, 9514741, 9878407]; SLC35F6 [HPRD, SPIKE; PMID 16169070]; UBQLN4 [HPRD, SPIKE; PMID 16713569]

Intercellular roles and location: intracellular

Target: OAT
Identifier: P04181
Protein name: Ornithine aminotransferase, mitochondrial